Glycyl-leucine
KEGG compound C02155
Also called: Glycyl-L-leucine

Properties:
* Formula: C8H16N2O3
* Exact mass: 188.1161
* Mol weight: 188.2242

Cross-references:
* CAS: 869-19-2
* PubChem: 5232
* ChEBI: 73514
* NIKKAJI: J150.139I
